ergosterol biosynthesis II (MetaCyc pathway; reactions matched in BKMS-react)

- cycloartenol 24-C-methyltransferase (EC 2.1.1.142): S-adenosyl-L-methionine + cycloartenol = S-adenosyl-L-homocysteine + cyclolaudenol
   note: natural substrates
   ids: MetaCyc 2.1.1.142-RXN; BRENDA BR29468
- DELTA7-sterol 5(6)-desaturase (EC 1.14.19.20) [Homo sapiens SC5D; Mus musculus Sc5d; Saccharomyces cerevisiae S288C ERG3; Arabidopsis thaliana STE1, HDF7]: 5alpha-ergosta-7-en-3beta-ol + ferrocytochrome b5 + O2 + H+ = ergosta-5,7-dien-3beta-ol + ferricytochrome b5 + H2O
   note: natural substrates, protein
   ids: MetaCyc RXN-13883; BRENDA BS433329
-  (EC 1.14.18): cyclolaudenol + ferrocytochrome b5 + dioxygen + H+ = 4beta-carboxycyclolaudenol + ferricytochrome b5 + H2O
   note: natural substrates, protein
   ids: MetaCyc RXN-13879
- no enzyme assigned: 4alpha-methyl ergosta-8,25(27)-dienol + ferrocytochrome b5 + dioxygen + H+ = 4alpha-carboxy-ergosta-8,25(27)-dienol + ferricytochrome b5 + H2O
   note: natural substrates, protein
   ids: MetaCyc RXN-20414
- sterol 14alpha-demethylase (EC 1.14.14.154) [Homo sapiens CYP51A1; Mus musculus Cyp51a1; Saccharomyces cerevisiae S288C ERG11; Arabidopsis thaliana CYP51G1]: 4alpha, 14alpha-dimethyl ergosta-8,25(27)-dienol + dioxygen + reduced [NADPH-hemoprotein reductase] = 4alpha-methyl ergosta-8,14,25(27)-trienol + formate + oxidized [NADPH-hemoprotein reductase] + H2O + H+
   note: natural substrates, generic, protein
   ids: MetaCyc RXN-20445
-  (EC 1.3.1): ergosta-5,7-dienol + NADP+ = ergosterol + NADPH + H+
   note: natural substrates
   ids: MetaCyc RXN-13884
- DELTA14-sterol reductase (EC 1.3.1.70) [Homo sapiens TM7SF2, LBR; Mus musculus Tm7sf2, Lbr; Saccharomyces cerevisiae S288C ERG24; Arabidopsis thaliana FK]: 4alpha-methyl ergosta-8,25(27)-dienol + NADP+ = 4alpha-methyl ergosta-8,14,25(27)-trienol + NADPH + H+
   note: This enzyme acts on a range of steroids with a 14(15)-double bond.; natural substrates
   ids: MetaCyc RXN-20446
-  (EC 4.4.1): 4beta-carboxycyclolaudenol + H+ = 4alpha, 14alpha-dimethyl ergosta-8,25(27)-dienol + CO2
   note: natural substrates
   ids: MetaCyc RXN-20411
-  (EC 4.1.1): 4alpha-carboxy-ergosta-8,25(27)-dienol + H+ = ergosta-8,25(27)-dienol + CO2
   note: natural substrates
   ids: MetaCyc RXN-20412
-  (EC 5.3.3): ergosta-8,25(27)-dienol = ergosta-7,25(27)-dienol
   note: natural substrates
   ids: MetaCyc RXN-13881
-  (EC 1.3.1): ergosta-7,25(27)-dienol + H+ + NADPH = fungisterol + NADP+
   note: natural substrates
   ids: MetaCyc RXN-13882
Gene names in square brackets are Swiss-Prot proteins with that EC number.